cholate + L-tryptophan = L-tryptophanocholate + H2O
Rhea reaction RHEA:85423

Left side:
- cholate: CHEBI:29747; formula C24H39O5, charge -1; SMILES C[C@H](CCC(=O)[O-])[C@H]1CC[C@H]2[C@@H]3[C@H](O)C[C@@H]4C[C@H](O)CC[C@]4(C)[C@H]3C[C@H](O)[C@]12C
- L-tryptophan [L-tryptophan zwitterion]: CHEBI:57912; formula C11H12N2O2, charge 0; SMILES [NH3+][C@@H](Cc1c[nH]c2ccccc12)C(=O)[O-]
Right side:
- L-tryptophanocholate [cholyl-L-tryptophan(1−)]: CHEBI:234456; formula C35H49N2O6, charge -1; SMILES CC(CCC(=O)NC(Cc1c[nH]c2ccccc12)C(=O)[O-])C1CCC2C3C(O)CC4CC(O)CCC4(C)C3CC(O)C12C
- H2O [water]: CHEBI:15377; formula H2O, charge 0; SMILES O
Reaction SMILES (left to right): [H][C@@]12C[C@H](O)CC[C@]1(C)[C@@]1([H])C[C@H](O)[C@@]3(C)[C@@]([H])(CC[C@]3([H])[C@H](C)CCC(=O)[O-])[C@]1([H])[C@H](O)C2.[NH3+][C@@H](CC1=CNC2=C1C=CC=C2)C(=O)[O-]>>[H]C12CC(O)CCC1(C)C1([H])CC(O)C3(C)C([H])(C(C)CCC(=O)NC(CC4=CNC5=C4C=CC=C5)C(=O)[O-])CCC3([H])C1([H])C(O)C2.[H]O[H]
Status: approved, chemically balanced.
Gene Ontology function: GO:7770009 L-tryptophan conjugated cholate hydrolase activity
Specific form of: an L-alpha-amino acid + cholate = an N-choloyl-L-alpha-amino acid + H2O (RHEA:79087)

Enzymes curated in Swiss-Prot (1 proteins, 1 organisms):
- Bifidobacterium animalis subsp. lactis (strain AD011): bsh, Bile salt hydrolase/transferase (B8DUI5; physiological direction left-to-right; experimental; PMID:40446798)

Literature: PMID:40446798
